Enzyme: aconitate Delta-isomerase
EC 5.3.3.7
Class: Isomerases > Intramolecular oxidoreductases > Transposing C=C bonds
Systematic name: aconitate Delta2-Delta3-isomerase
Also called: aconitate isomerase

Reaction
* trans-aconitate = cis-aconitate

Reactions in KEGG
* trans-Aconitate <=> cis-Aconitate (R02244)

Substrates
* trans-aconitate

Products
* cis-aconitate

Pathways
* C5-Branched dibasic acid metabolism (map00660)
* Metabolic pathways (map01100)

Comment
* cis-Aconitate is used to designate the isomer (Z)-prop-1-ene-1,2,3-tricarboxylate. This isomerization could take place either in a direct cis-trans interconversion or by an allylic rearrangement; the enzyme has been shown to catalyse the latter change.

Orthologs
* aconitate Delta-isomerase (ADI1, K22002)
* aconitate Delta-isomerase (ais, K22003)

History
* EC 5.3.3.7 created 1972

References
* Klinman JP and Rose IA. Purification and kinetic properties of aconitate isomerase from Pseudomonas putida. Biochemistry 10:2253-9 (1971) PMID:5114987
* Klinman JP and Rose IA. Mechanism of the aconitate isomerase reaction. Biochemistry 10:2259-66 (1971) PMID:5114988
